SPINT1: innate immunity interactions
Curated in InnateDB. Organism: Homo sapiens.

- ZNF250 interacts with SPINT1 (physical association). anti tag coimmunoprecipitation, epithelial cell, embryonic kidney cell line, PMID 26186194